Mitomycin (part 2 of 2)
Homo sapiens, Comparative Toxicogenomics Database, MeSH D016685

- PIR protein affects the susceptibility to Mitomycin (PMID 16217747)
- PKIA protein affects the susceptibility to Mitomycin (PMID 16217747)
- PLAU protein affects the susceptibility to Mitomycin (PMID 16217747)
- PLP1 protein affects the susceptibility to Mitomycin (PMID 16217747)
- PMEL protein affects the susceptibility to Mitomycin (PMID 16217747)
- PMP22 protein affects the susceptibility to Mitomycin (PMID 16217747)
- POLK protein inhibits the reaction [Mitomycin results in increased mutagenesis of TK1 gene] (PMID 28077981)
- POR mRNA results in increased susceptibility to Mitomycin (PMID 15239142)
- POR protein results in increased susceptibility to Mitomycin (PMID 21386838)
- PPP2R2A protein results in decreased susceptibility to Mitomycin (PMID 25772433)
- PPP2R5C protein results in increased susceptibility to Mitomycin (PMID 25772433)
- PPP2R5E protein results in decreased susceptibility to Mitomycin (PMID 25772433)
- PRRC2C protein affects the susceptibility to Mitomycin (PMID 16217747)
- Sulindac inhibits the reaction [Mitomycin results in increased expression of PTGS2 protein] (PMID 15793875)
- RAB17 protein affects the susceptibility to Mitomycin (PMID 16217747)
- RAB20 protein affects the susceptibility to Mitomycin (PMID 16217747)
- acetylleucyl-leucyl-norleucinal inhibits the reaction [Curcumin inhibits the reaction [Mitomycin results in increased expression of RAD51 protein]] (PMID 21810436)
- acetylleucyl-leucyl-norleucinal inhibits the reaction [[Mitomycin co-treated with Curcumin] results in decreased expression of RAD51 mRNA] (PMID 21810436)
- benzyloxycarbonylleucyl-leucyl-leucine aldehyde inhibits the reaction [Curcumin inhibits the reaction [Mitomycin results in increased expression of RAD51 protein]] (PMID 21810436)
- benzyloxycarbonylleucyl-leucyl-leucine aldehyde inhibits the reaction [[Mitomycin co-treated with Curcumin] results in decreased expression of RAD51 mRNA] (PMID 21810436)
- Curcumin inhibits the reaction [Mitomycin results in increased expression of RAD51 protein] (PMID 21810436)
- [Mitomycin co-treated with Curcumin] results in decreased expression of RAD51 mRNA (PMID 21810436)
- RAD51 results in decreased susceptibility to [Curcumin co-treated with Mitomycin] (PMID 21810436)
- U 0126 promotes the reaction [Curcumin inhibits the reaction [Mitomycin results in increased expression of RAD51 protein]] (PMID 21810436)
- U 0126 promotes the reaction [[Mitomycin co-treated with Curcumin] results in decreased expression of RAD51 mRNA] (PMID 21810436)
- RAD51C gene mutant form results in increased susceptibility to Mitomycin (PMID 20400963)
- RASSF1 protein results in increased susceptibility to Mitomycin (PMID 17444856)
- RFC3 protein affects the susceptibility to Mitomycin (PMID 16217747)
- RUNX3 protein results in increased susceptibility to Mitomycin (PMID 15756676)
- S100A10 protein affects the susceptibility to Mitomycin (PMID 16217747)
- S100A11 protein affects the susceptibility to Mitomycin (PMID 16217747)
- S100A4 protein affects the susceptibility to Mitomycin (PMID 16217747)
- SAT1 protein affects the susceptibility to Mitomycin (PMID 16217747)
- SCG5 protein affects the susceptibility to Mitomycin (PMID 16217747)
- SERPINB2 protein affects the susceptibility to Mitomycin (PMID 16217747)
- SERPINE1 protein affects the susceptibility to Mitomycin (PMID 16217747)
- Mitomycin promotes the reaction [TP53 protein results in increased expression of SGK1 mRNA] (PMID 18647660)
- SH3BP5 protein affects the susceptibility to Mitomycin (PMID 16217747)
- SLC16A6 protein affects the susceptibility to Mitomycin (PMID 16217747)
- SLC1A1 protein affects the susceptibility to Mitomycin (PMID 16217747)
- SLC27A3 protein affects the susceptibility to Mitomycin (PMID 16217747)
- SMPDL3A protein affects the susceptibility to Mitomycin (PMID 16217747)
- SOD2 protein affects the susceptibility to Mitomycin (PMID 16217747)
- SORBS1 protein affects the susceptibility to Mitomycin (PMID 16217747)
- SORT1 protein affects the susceptibility to Mitomycin (PMID 16217747)
- SRGN protein affects the susceptibility to Mitomycin (PMID 16217747)
- SRSF1 protein affects the susceptibility to Mitomycin (PMID 16217747)
- ST7 protein affects the susceptibility to Mitomycin (PMID 16217747)
- STC2 protein affects the susceptibility to Mitomycin (PMID 16217747)
- SYBU protein affects the susceptibility to Mitomycin (PMID 16217747)
- TDRD3 protein affects the susceptibility to Mitomycin (PMID 16217747)
- TENT5A protein affects the susceptibility to Mitomycin (PMID 16217747)
- TFAP2A protein affects the susceptibility to Mitomycin (PMID 16217747)
- TFF3 protein affects the susceptibility to Mitomycin (PMID 16217747)
- TFPI protein affects the susceptibility to Mitomycin (PMID 16217747)
- TFPI2 protein affects the susceptibility to Mitomycin (PMID 16217747)
- TGDS protein affects the susceptibility to Mitomycin (PMID 16217747)
- TGM2 protein affects the susceptibility to Mitomycin (PMID 16217747)
- TMEM156 protein affects the susceptibility to Mitomycin (PMID 16217747)
- TMEM97 protein affects the susceptibility to Mitomycin (PMID 16217747)
- Mitomycin promotes the reaction [TP53 protein results in increased expression of TP53I3 mRNA] (PMID 18647660)
- Mitomycin promotes the reaction [TP53 protein results in increased expression of TRIAP1 mRNA] (PMID 18647660)
- Mitomycin results in increased phosphorylation of and results in increased activity of TP53 protein (PMID 24675086)
- Silybin inhibits the reaction [Mitomycin results in increased expression of TP53] (PMID 19834285)
- TP53 protein affects the susceptibility to Mitomycin (PMID 15182437, 20000476)
- TPD52 protein affects the susceptibility to Mitomycin (PMID 16217747)
- TRIB2 protein affects the susceptibility to Mitomycin (PMID 16217747)
- TRIM2 protein affects the susceptibility to Mitomycin (PMID 16217747)
- TRP53 protein affects the reaction [Mitomycin results in increased expression of TRP73 protein] (PMID 17530733)
- TYMP protein affects the susceptibility to [Gemcitabine co-treated with Mitomycin] (PMID 18728667)
- UBL3 protein affects the susceptibility to Mitomycin (PMID 16217747)
- UCHL1 protein affects the susceptibility to Mitomycin (PMID 16217747)
- WIPI1 protein affects the susceptibility to Mitomycin (PMID 16217747)
- WNT5A protein affects the susceptibility to Mitomycin (PMID 16217747)
- WTAP protein affects the susceptibility to Mitomycin (PMID 16217747)
- [Oxygen deficiency co-treated with Mitomycin] results in decreased activity of XDH protein (PMID 16226770)
- [Tetrachlorodibenzodioxin co-treated with Mitomycin co-treated with Oxygen deficiency] affects the activity of XDH protein (PMID 16226770)
- XIAP protein affects the susceptibility to Mitomycin (PMID 17641843)
- XRCC4 results in decreased susceptibility to Mitomycin (PMID 21785230)
- ZNF281 protein affects the susceptibility to Mitomycin (PMID 16217747)

Effects on cell and tissue processes:
- benzoylcarbonyl-aspartyl-glutamyl-valyl-aspartyl-fluoromethyl ketone inhibits the reaction [Mitomycin results in increased apoptotic DNA fragmentation], in Stomach, Cell Line, Tumor (PMID 10960761)
- Mitomycin results in increased apoptotic DNA fragmentation, in Stomach, Cell Line, Tumor (PMID 10960761)
- Mitomycin results in increased apoptotic DNA fragmentation, in Tenon Capsule, Fibroblasts, Cells, Cultured (PMID 16186332)
- Mitomycin results in increased apoptotic DNA fragmentation, in Cell Line, Tumor (PMID 19834285)
- Mitomycin results in increased apoptotic DNA fragmentation, in HL-60 Cells (PMID 17094455)
- alvocidib promotes the reaction [Mitomycin results in increased apoptotic process], in Stomach, Cell Line, Tumor (PMID 9815832)
- alvocidib promotes the reaction [Mitomycin results in increased apoptotic process], in Breast, Cell Line, Tumor (PMID 9815832)
- benzyloxycarbonyl-isoleucyl-glutamyl-threonyl-aspartic acid fluoromethyl ketone inhibits the reaction [Mitomycin results in increased apoptotic process], in Breast, Cell Line, Tumor (PMID 12181741)
- benzyloxycarbonyl-leucyl-glutamyl-histidyl-aspartic acid fluoromethyl ketone inhibits the reaction [Mitomycin results in increased apoptotic process], in Breast, Cell Line, Tumor (PMID 12181741)
- CDKN1A mutant form inhibits the reaction [Chloramphenicol inhibits the reaction [Mitomycin results in increased apoptotic process]], in Lung, Cell Line, Tumor (PMID 15905168)
- CDKN1A mutant form inhibits the reaction [Chloramphenicol inhibits the reaction [Mitomycin results in increased apoptotic process]], in Hep G2 Cells (PMID 15905168)
- Chloramphenicol inhibits the reaction [Mitomycin results in increased apoptotic process], in Lung, Cell Line, Tumor (PMID 15905168)
- Chloramphenicol inhibits the reaction [Mitomycin results in increased apoptotic process], in Hep G2 Cells (PMID 15905168)
- FASLG protein affects the reaction [Mitomycin results in increased apoptotic process], in Cervix Uteri, Cell Line, Tumor (PMID 17021654)
- FAS protein affects the reaction [Mitomycin results in increased apoptotic process], in Cervix Uteri, Cell Line, Tumor (PMID 17021654)
- Mitomycin results in decreased apoptotic process, in Embryonic Stem Cells (PMID 24838295)
- Mitomycin results in increased apoptotic process, in Stomach, Cell Line, Tumor (PMID 10960761, 9815832)
- Mitomycin results in increased apoptotic process, in Lung, Cell Line, Tumor (PMID 11392669, 15905168)
- Mitomycin results in increased apoptotic process, in Tenon Capsule, Fibroblasts, Cells, Cultured (PMID 11867586, 16186332, 9478007)
- Mitomycin results in increased apoptotic process, in Breast, Cell Line, Tumor (PMID 12181741, 9815832)
- Mitomycin results in increased apoptotic process, in Cervix Uteri, Cell Line, Tumor (PMID 16019139, 17021654)
- Mitomycin results in increased apoptotic process, in Urinary Bladder, Cell Line, Tumor (PMID 17641843)
- Mitomycin results in increased apoptotic process, in Cornea, Fibroblasts, Cells, Cultured (PMID 18615204, 20002897)
- Mitomycin results in increased apoptotic process, in Cell Line, Tumor (PMID 17530733, 19834285)
- Mitomycin results in increased apoptotic process, in Hep G2 Cells (PMID 15905168)
- [pyrazolanthrone results in decreased activity of MAPK8 protein] inhibits the reaction [Mitomycin results in increased apoptotic process], in Tenon Capsule, Fibroblasts, Cells, Cultured (PMID 16186332)
- Silybin inhibits the reaction [Mitomycin results in increased apoptotic process], in Cell Line, Tumor (PMID 19834285)
- [Tretinoin co-treated with Mitomycin] results in increased apoptotic process, in Colon, Cell Line, Tumor (PMID 18304466)
- XIAP protein affects the reaction [Mitomycin results in increased apoptotic process], in Urinary Bladder, Cell Line, Tumor (PMID 17641843)
- Mitomycin affects ATP biosynthetic process, in HCT116 Cells (PMID 35435491)
- Dicumarol inhibits the reaction [Mitomycin results in increased cell death], in HT29 Cells (PMID 1701346)
- [Mitomycin co-treated with Tetrachlorodibenzodioxin] results in increased cell death, in Mammary Glands, Human, Cell Line, Tumor (PMID 16226770)
- Mitomycin results in increased cell death, in Skin, Face, Fibroblasts, Cells, Cultured (PMID 16585851)
- Mitomycin results in increased cell death, in HL-60 Cells (PMID 17094455)
- Mitomycin results in increased cell death, in Mouth, Epithelial Cells, Cell Line, Tumor (PMID 17094455)
- Mitomycin results in increased cell death, in HT29 Cells (PMID 1701346)
- Mitomycin results in increased cell death, in Tenon Capsule, Fibroblasts (PMID 16113371)
- Mitomycin results in increased cell death, in Sclera, Fibroblasts (PMID 16113371)
- Mitomycin results in increased cell death, in Urinary Bladder, Cell Line, Tumor (PMID 28007550)
- Mitomycin results in increased cell death, in Urinary Bladder, Cell Line (PMID 28007550)
- Mitomycin results in increased cell death, in Hep G2 Cells (PMID 28531190)
- Mitomycin results in decreased cell population proliferation, in Skin, Face, Fibroblasts, Cells, Cultured (PMID 16585851)
- Mitomycin results in decreased cell population proliferation, in Cornea, Fibroblasts, Cells, Cultured (PMID 20002897)
- Mitomycin results in decreased cell population proliferation, in Cell Line, Tumor (PMID 19255723)
- Mitomycin results in decreased cell population proliferation, in Caco-2 Cells (PMID 8701039)
- [Mitomycin results in decreased cell population proliferation] which results in decreased susceptibility to Octreotide, in Caco-2 Cells (PMID 8701039)
- Mitomycin results in increased cell population proliferation, in Embryonic Stem Cells (PMID 24838295)
- Mitomycin results in decreased cellular metabolic process, in HEK293 Cells (PMID 28531190)
- Mitomycin results in decreased cellular metabolic process, in Hep G2 Cells (PMID 28531190, 35321623)
- Mitomycin results in decreased cellular metabolic process, in Lymphocytes, Cell Line (PMID 32087850)
- Mitomycin results in increased cellular response to DNA damage stimulus, in Embryonic Stem Cells (PMID 24838295)
- [Aphidicolin results in increased cellular response to toxic substance] which results in increased susceptibility to Mitomycin, in Keratinocytes (PMID 29502735)
- [Aphidicolin results in increased cellular response to toxic substance] which results in increased susceptibility to Mitomycin, in Fibroblasts (PMID 29502735)
- Mitomycin results in decreased cellular response to toxic substance, in Keratinocytes (PMID 29502735)
- Mitomycin results in decreased cellular response to toxic substance, in Fibroblasts (PMID 29502735)
- [Mitomycin results in decreased cellular response to toxic substance] which results in decreased susceptibility to Methyl Methanesulfonate, in Keratinocytes (PMID 29502735)
- [Mitomycin results in decreased cellular response to toxic substance] which results in decreased susceptibility to Methyl Methanesulfonate, in Fibroblasts (PMID 29502735)
- baicalein inhibits the reaction [Mitomycin results in increased cellular senescence], in A549 Cells (PMID 34624459)
- baicalein inhibits the reaction [[Mitomycin results in increased cellular senescence] which results in increased activity of GLB1 protein], in A549 Cells (PMID 34624459)
- baicalein inhibits the reaction [[Mitomycin results in increased cellular senescence] which results in increased expression of CDKN1A protein], in A549 Cells (PMID 34624459)
- Mitomycin results in increased cellular senescence, in A549 Cells (PMID 34624459)
- [Mitomycin results in increased cellular senescence] which results in increased activity of GLB1 protein, in A549 Cells (PMID 34624459)
- [Mitomycin results in increased cellular senescence] which results in increased expression of CDKN1A protein, in A549 Cells (PMID 34624459)
- [Mitomycin results in increased cellular senescence] which results in increased expression of CXCL8 mRNA, in A549 Cells (PMID 34624459)
- [Mitomycin results in increased cellular senescence] which results in increased expression of IL1A mRNA, in A549 Cells (PMID 34624459)
- [Mitomycin results in increased cellular senescence] which results in increased expression of IL6 mRNA, in A549 Cells (PMID 34624459)
- [Mitomycin results in increased cellular senescence] which results in increased phosphorylation of GSK3B protein, in A549 Cells (PMID 34624459)
- [Hydrogen Peroxide results in increased susceptibility to Mitomycin] which results in increased DNA catabolic process, in Lymphoid Progenitor Cells, Cell Line, Tumor (PMID 34196753)
- Mitomycin results in increased DNA catabolic process, endonucleolytic, in Precursor Cells, B-Lymphoid, Cell Line, Transformed (PMID 35882637)
- [POLK protein results in increased error-free translesion synthesis] which results in decreased susceptibility to Mitomycin, in Precursor Cells, B-Lymphoid, Cell Line, Tumor (PMID 28077981)
- [Mitomycin results in increased negative regulation of mitotic cell cycle] which results in increased G2/M transition of mitotic cell cycle, in Lymphocytes, Cell Line (PMID 32087850)
- Mitomycin affects maintenance of mitotic sister chromatid cohesion, in Blood, Lymphocytes (PMID 34334017)
- [Mitomycin affects maintenance of mitotic sister chromatid cohesion] which results in increased replication-born double-strand break repair via sister chromatid exchange, in Blood, Lymphocytes (PMID 34334017)
- Dexamethasone inhibits the reaction [Mitomycin results in increased MAPK cascade], in Cornea, Fibroblasts, Cells, Cultured (PMID 20002897)
- Mitomycin results in increased MAPK cascade, in Cornea, Fibroblasts, Cells, Cultured (PMID 20002897)
- Mitomycin results in increased micronucleus organization, in HT29 Cells (PMID 26542539)
- Mitomycin results in increased micronucleus organization, in Hep G2 Cells (PMID 29502740, 35321623)
- Mitomycin results in increased micronucleus organization, in Lymphocytes (PMID 32220605)
- Mitomycin results in increased micronucleus organization, in Spleen, Cell Line (PMID 32050487)
- Mitomycin results in increased micronucleus organization, in Lymphocytes, Cell Line (PMID 32087850)
- Mitomycin results in increased micronucleus organization, in Precursor Cells, B-Lymphoid, Cell Line, Transformed, Cell Nucleus (PMID 35882637)
- Mitomycin results in decreased mitotic cytokinesis, in Lymphoid Progenitor Cells, Cell Line, Transformed (PMID 30103639)
- [Doxorubicin results in decreased response to doxorubicin] inhibits the reaction [Mitomycin results in increased negative regulation of cell population proliferation], in Intestine, Large, Cell Line, Tumor (PMID 31563593)
- Mitomycin results in increased negative regulation of cell population proliferation, in Intestine, Large, Cell Line, Tumor (PMID 31563593)
- Mitomycin results in increased negative regulation of cell population proliferation, in Mammary Glands, Human, Cell Line, Tumor (PMID 32197950)
- Mitomycin results in increased negative regulation of cell population proliferation, in Mammary Glands, Human, Epithelial Cells, Cell Line (PMID 32197950)
- Mitomycin results in increased negative regulation of cell population proliferation, in Lymphoid Progenitor Cells, Cell Line, Tumor (PMID 34196753)
- Mitomycin results in increased negative regulation of cell population proliferation, in HEK293 Cells (PMID 28535027)
- sodium arsenite promotes the reaction [Mitomycin results in increased negative regulation of cell population proliferation], in HEK293 Cells (PMID 28535027)
- tolfenamic acid promotes the reaction [Mitomycin results in increased negative regulation of cell population proliferation], in Intestine, Large, Cell Line, Tumor (PMID 31563593)
- Mitomycin results in increased negative regulation of mitotic cell cycle, in Lung, Epithelial Cells, Cell Line (PMID 29703973)
- Mitomycin results in increased negative regulation of mitotic cell cycle, in Lymphocytes, Cell Line (PMID 32087850)
- Mitomycin results in increased positive regulation of apoptotic process, in Neuroglia, Cell Line, Tumor (PMID 28126644)
- Mitomycin results in increased positive regulation of cell death, in HEK293 Cells (PMID 25772433)
- Mitomycin results in increased positive regulation of cell death, in Precursor Cells, B-Lymphoid, Cell Line, Tumor (PMID 28077981)
- POLK protein inhibits the reaction [Mitomycin results in increased positive regulation of cell death], in Precursor Cells, B-Lymphoid, Cell Line, Tumor (PMID 28077981)
- PPP2R2A protein inhibits the reaction [Mitomycin results in increased positive regulation of cell death], in HEK293 Cells (PMID 25772433)
- PPP2R5E protein inhibits the reaction [Mitomycin results in increased positive regulation of cell death], in HEK293 Cells (PMID 25772433)
- Mitomycin results in decreased positive regulation of cell population proliferation, in Colon, Cell Line, Tumor (PMID 25275039)
- Resveratrol promotes the reaction [Mitomycin results in decreased positive regulation of cell population proliferation], in Colon, Cell Line, Tumor (PMID 25275039)
- Mitomycin results in increased positive regulation of cell size, in Cornea, Fibroblasts, Cells, Cultured (PMID 20002897)
- Mitomycin results in increased positive regulation of mitotic recombination, in Precursor Cells, B-Lymphoid, Cell Line, Tumor (PMID 28077981)
- POLK protein inhibits the reaction [Mitomycin results in increased positive regulation of mitotic recombination], in Precursor Cells, B-Lymphoid, Cell Line, Tumor (PMID 28077981)
- Mitomycin results in increased positive regulation of protein localization to chromatin (PMID 28535027)
- [Mitomycin results in increased positive regulation of protein localization to chromatin] which affects the localization of FANCD2 protein (PMID 28535027)
- sodium arsenite inhibits the reaction [Mitomycin results in increased positive regulation of protein localization to chromatin] (PMID 28535027)
- sodium arsenite inhibits the reaction [[Mitomycin results in increased positive regulation of protein localization to chromatin] which affects the localization of FANCD2 protein] (PMID 28535027)
- Mitomycin results in increased positive regulation of protein monoubiquitination, in HeLa Cells (PMID 28535027)
- Mitomycin results in increased positive regulation of protein monoubiquitination, in HEK293 Cells (PMID 28535027)
- [Mitomycin results in increased positive regulation of protein monoubiquitination] which results in increased ubiquitination of FANCD2 protein, in HeLa Cells (PMID 28535027)
- [Mitomycin results in increased positive regulation of protein monoubiquitination] which results in increased ubiquitination of FANCD2 protein, in HEK293 Cells (PMID 28535027)
- sodium arsenite inhibits the reaction [Mitomycin results in increased positive regulation of protein monoubiquitination], in HeLa Cells (PMID 28535027)
- sodium arsenite inhibits the reaction [Mitomycin results in increased positive regulation of protein monoubiquitination], in HEK293 Cells (PMID 28535027)
- sodium arsenite inhibits the reaction [[Mitomycin results in increased positive regulation of protein monoubiquitination] which results in increased ubiquitination of FANCD2 protein], in HeLa Cells (PMID 28535027)
- sodium arsenite inhibits the reaction [[Mitomycin results in increased positive regulation of protein monoubiquitination] which results in increased ubiquitination of FANCD2 protein], in HEK293 Cells (PMID 28535027)
- Mitomycin results in increased protein import into nucleus, in Precursor Cells, B-Lymphoid, Cell Line, Transformed, Cell Nucleus (PMID 35882637)
- [Mitomycin results in increased protein import into nucleus] which results in increased import of TP53 protein, in Precursor Cells, B-Lymphoid, Cell Line, Transformed, Cell Nucleus (PMID 35882637)
- Mitomycin results in increased protein lipidation involved in autophagosome assembly, in Intestine, Large, Cell Line, Tumor (PMID 31563593)
- Mitomycin affects regulation of mitochondrial membrane potential, in Tenon Capsule, Fibroblasts, Cells, Cultured (PMID 16186332)
- Mitomycin results in decreased regulation of mitochondrial membrane potential, in Cell Line, Tumor (PMID 19834285)
- Silybin inhibits the reaction [Mitomycin results in decreased regulation of mitochondrial membrane potential], in Cell Line, Tumor (PMID 19834285)
- [Doxorubicin results in decreased response to doxorubicin] which results in decreased susceptibility to Mitomycin, in Intestine, Large, Cell Line, Tumor (PMID 31563593)
- [Mitomycin co-treated with Tetrachlorodibenzodioxin] results in increased response to oxidative stress, in Mammary Glands, Human, Cell Line, Tumor (PMID 16226770)
- Mitomycin affects telomere maintenance, in Embryonic Stem Cells (PMID 24838295)
